Relations of Homo sapiens TAF5L in Comparative Toxicogenomics Database, through Pathway Commons
This database curates links between chemicals and genes. Its gene-to-gene pairs are inferred by rule, often only because both genes are linked to the same chemical, so the cited papers may not show a direct effect.

TAF5L has its expression controlled by EGF [PMID 24758408]; NOG [PMID 27188386].
TAF5L is affected by (+)-catechin [PMID 24763279]; (-)-demecolcine [PMID 23649840]; 17beta-estradiol [PMID 24758408]; 17beta-hydroxy-5alpha-androstan-3-one [PMID 29581250]; 3,3',5-triiodo-L-thyronine [PMID 23397585]; 5-fluorouracil [PMID 16391804]; FR900359 [PMID 37730182]; Selenium [PMID 19244175]; Vincristine [PMID 23649840]; Vitamin E [PMID 19244175]; aflatoxin B1 [PMID 27153756]; amiodarone [PMID 19774075]; benzo[a]pyrene [PMID 27901495]; butanal [PMID 26079696]; copper(II) sulfate [PMID 19549813]; cyclosporin A [PMID 25562108]; dorsomorphin [PMID 27188386]; doxorubicin [PMID 29803840]; ethyl methanesulfonate [PMID 23649840]; formaldehyde [PMID 23649840]; irinotecan [PMID 16391804]; ketoconazole [PMID 36621641]; methyl methanesulfonate [PMID 23649840]; nickel atom [PMID 25583101]; phenylmercury acetate [PMID 26272509, 27188386].
TAF5L is affected by quercetin [PMID 21632981]; silicon dioxide [PMID 23806026]; titanium dioxide [PMID 34973136]; valproic acid [PMID 25979313].